# DOLK, dolichol kinase (Macaca mulatta)

Lipid-related gene in the LIPID MAPS Proteome Database (LMP014028). Gene ID 717045. UniProt F7HSL4.

Synonyms: TMEM15;
Alternate names: dolichol kinase; transmembrane protein 15;
Map Location: chromosome:15
KEGG pathways: Metabolic pathways; N-Glycan biosynthesis
GO function: dolichol kinase activity (IEA)
GO process: dolichyl monophosphate biosynthetic process (IEA)
GO component: integral component of endoplasmic reticulum membrane (IEA)
Domains: Dolichol kinase